STS (steroid sulfatase (microsomal), isozyme S)
Signalling relations curated in SPIKE. Organism: Homo sapiens.

Upstream: CREB1 activates (+) STS by transcription regulation. CREB1 TF target genes [Sherman 2010, PMID 20864035]
Interacts with: CBL (IP) [PMID 15159412]